Automatic matches of the figure's words to Homo sapiens gene names (unchecked): PLCB2, PLCE1, PLCB3, PLCB1, PLCG1, PLCB4, PLCD1, PLCG2, PLCD3, PLCD4, PLCZ1

Caption: Japanese encephalitis virus infection in dopaminergic neurons. JEV infects dopaminergic neurons and upregulates dopamine production and release at the early stage of infection. This in turn may activate D2R-PLC signaling pathway of the surrounding D2R-expressing cells. Activation of D2R-PLC increases surface expression of the molecules involved in JEV binding/entry and then enhances JEV infection.
Paper: Japanese Encephalitis Virus Exploits Dopamine D2 Receptor-phospholipase C to Target Dopaminergic Human Neuronal Cells. Yogy Simanjuntak, et al. Front Microbiol. 2017;8:651. PMC5387065, FIGURE 6
Pathway figure: Japanese encephalitis virus infection in dopaminergic neurons
